References for The Hepadnaviral S Fusion Protein (HBV-S Protein) Family (TC 1.G.6)
============================================================

Glebe, D. and S. Urban. (2007). Viral and cellular determinants involved in hepadnaviral entry. World J Gastroenterol 13: 22-38.
Kuroki, K., R. Cheung, P.L. Marion, and D. Ganem. (1994). A cell surface protein that binds avian hepatitis B virus particles. J. Virol. 68: 2091-2096.
Maenz, C., S.F. Chang, A. Iwanski, and M. Bruns. (2007). Entry of duck hepatitis B virus into primary duck liver and kidney cells after discovery of a fusogenic region within the large surface protein. J. Virol. 81: 5014-5023.
White, J.M., S.E. Delos, M. Brecher, and K. Schornberg. (2008). Structures and mechanisms of viral membrane fusion proteins: multiple variations on a common theme. Crit. Rev. Biochem. Mol. Biol. 43: 189-219.